A glycan

## Properties
- Composition: (GDP-Glc)1

## Reactions
- 1,4-beta-D-Glucan(n+1) + GDP <=> 1,4-beta-D-Glucan(n) + this glycan (R06030, EC 2.4.1.29)
- this glycan + D-Glucose 6-phosphate <=> Trehalose 6-phosphate + GDP (R06125, EC 2.4.1.36)

This glycan is GDP-glucose.
KEGG glycan G11108
Also called: (GDP-Glc)1

## Comment
- Same as: C00394
